Text mining of the figure suggests these Homo sapiens genes: HEY, GLA, DAO

Caption: KEGG pathways “Glutamatergic Synapse”, significantly associated with CD36 abundance. Color scale showing up- (red) and down-regulation (green) of affected proteins. Supplementary Figure S5 shows boxplots of different expressions of relevant genes (GNB5, SLC38A2, PRKACA, PPP3CA) of this pathway. Images are obtained from KEGG58–60
Paper: High CD36 expression in the tumor microenvironmental vasculature correlates with unfavorable overall survival in high grade serous ovarian cancer. Christina T. Grech, et al. Sci Rep. 2025;15(NA). PMC12130507, F6
Pathway figure: KEGG pathways “Glutamatergic Synapse”, significantly associated with CD36 abundance
